sesaminol glucoside biosynthesis

Source: MetaCyc pathway diagram

Processes:
1. O2 + (+)-sesamin + A(H2) => A + (+)-sesaminol + H2O
2. (+)-sesaminol + UDP-α-D-glucose => (+)-sesaminol 2-O-β-D-glucoside + H+ + UDP
   catalysed by: lignan glucosyltransferase
3. UDP-α-D-glucose + (+)-sesaminol 2-O-β-D-glucoside => (+)-sesaminol 2-O-β-D-gentiobioside + UDP + H+
   catalysed by: lignan 1,6-glucosyltransferase; flavonoid glucoside 1,6-glucosyltransferase (needs or is activated by (-)-methyl jasmonate)
4. UDP-α-D-glucose + (+)-sesaminol 2-O-β-D-gentiobioside => UDP + H+ + (+)-sesaminol 2-O-β-D-gentiotrioside
   catalysed by: flavonoid glucoside 1,6-glucosyltransferase (needs or is activated by (-)-methyl jasmonate)
5. UDP-α-D-glucose + (+)-sesaminol 2-O-β-D-gentiobioside => (+)-sesaminol 2-O-β-D-glucosyl (1->2)-O-[β-D-glucosyl (1->6)]-β-D-glucoside + UDP + H+

Identifier: PWY-7139
